One subsystem of Recon3D, a genome-scale metabolic model of Homo sapiens: 1 reaction and 1 gene.

reaction | equation | compartment | EC | gene rule | PMID
Nucleoside-Triphosphate Diphosphatase | ATP + H2O => AMP + H+ + Diphosphate | mitochondria | - | ITPA | -

Subsystem: Nucleotide metabolism